# ST6GALNAC3 (Alpha-N-acetylgalactosaminide alpha-2,6-sialyltransferase 3, Q8NDV1), Homo sapiens

Lipid metabolism enzyme curated in SwissLipids (SLP:000001373). Curated reactions: 2.

- Ganglioside GM1b (d18:1) + CMP-N-acetyl-beta-neuraminate => Ganglioside GD1a alpha (d18:1) + CMP(2-) + H+ [RHEA:41969]
- 1 CMP-N-acetyl-beta-neuraminate + 1 an N-acetyl-alpha-neuraminosyl-(2->3)-beta-D-galactosyl-(1->3)-N-acetyl-beta-D-galactosaminyl-(1->3)-alpha-D-galactosyl-(1->4)-beta-D-galactosyl-(1->4)-beta-D-glucosyl-(11')-ceramide => 1 an N-acetyl-alpha-neuraminosyl-(2->3)-beta-D-galactosyl-(1->3)-[N-acetyl-alpha-neuraminosyl-(2->6)]-N-acetyl-beta-D-galactosaminyl-(1->3)-alpha-D-galactosyl-(1->4)-beta-D-galactosyl-(1->4)-beta-D-glucosyl-(11')-ceramide + 1 CMP(2-) + 1 H+ [RHEA:56089]